EC 2.7.7.1: nicotinamide-nucleotide adenylyltransferase (BRENDA) (part 2 of 5)
Reaction: ATP + nicotinamide ribonucleotide = diphosphate + NAD+

Franchetti, P.; Cappellacci, L.; Pasqualini, M.; Grifantini, M.; Lorenzi, T.; Raffaelli, N.; Magni, G. Dinucleoside polyphosphate NAD analogs as potential NMN adenylyltransferase inhibitors. Synthesis and biological evaluation (2003), Nucleosides Nucleotides Nucleic Acids, 22, 865-868.
Organisms: Homo sapiens, Methanocaldococcus jannaschii, Saccharomyces cerevisiae
Natural substrates and products: ATP + nicotinamide ribonucleotide -> diphosphate + NAD+ [Homo sapiens, Saccharomyces cerevisiae, Methanocaldococcus jannaschii]
Substrates and products: ATP + nicotinamide ribonucleotide <=> diphosphate + NAD+ (i.e. NMN or nicotinamide mononucleotide) [Homo sapiens, Saccharomyces cerevisiae, Methanocaldococcus jannaschii]
Inhibitors (-): P1-(adenosine-5')-P3-(nicotinamide ribose-5')triphosphate [Homo sapiens, Methanocaldococcus jannaschii, Saccharomyces cerevisiae]; P1-(adenosine-5')-P4-(nicotinamide ribose-5')tetraphosphate (no effect at 0.1 mM) [Homo sapiens]; P1-(adenosine-5')-P4-(nicotinamide ribose-5')tetraphosphate (60% inhibition at 0.1 mM) [Methanocaldococcus jannaschii]; P1-(adenosine-5')-P4-(nicotinamide ribose-5')tetraphosphate [Saccharomyces cerevisiae]

Raffaelli, N.; Pisani, F.M.; Lorenzi, T.; Emanuelli, M.; Amici, A.; Ruggieri, S.; Magni, G. Nicotinamide-mononucleotide adenylyltransferase from Methanococcus jannaschii (2001), Methods Enzymol., 331, 292-298.
Organisms: Methanocaldococcus jannaschii, Saccharolobus solfataricus
Substrates and products: ATP + nicotinamide ribonucleotide <=> diphosphate + NAD+ (i.e. NMN or nicotinamide mononucleotide) [Saccharolobus solfataricus, Methanocaldococcus jannaschii]
Metals and ions: Co2+ (most effective, 0.5 mM giving the same extent of activation like 10 mM Mg2+) [Methanocaldococcus jannaschii]; Cu2+ [Methanocaldococcus jannaschii]; Fe3+ [Methanocaldococcus jannaschii]; Mg2+ [Saccharolobus solfataricus, Methanocaldococcus jannaschii]; Mn2+ [Methanocaldococcus jannaschii]; Ni2+ (most effective, 0.5 mM giving the same extent of activation like 10 mM Mg2+) [Methanocaldococcus jannaschii]; Zn2+ [Methanocaldococcus jannaschii]
Activators (+): SO42- (at 0.1 M activation) [Saccharolobus solfataricus]
Specific activity: 8.8 µmol/min/mg [Saccharolobus solfataricus]; 187 µmol/min/mg [Methanocaldococcus jannaschii]
Subunits: x * 18600, SDS-PAGE [Saccharolobus solfataricus]; x * 19600, SDS-PAGE [Methanocaldococcus jannaschii]
Molecular weight: 18600 Da (x * 18600, SDS-PAGE) [Saccharolobus solfataricus]; 19600 Da (x * 19600, SDS-PAGE) [Methanocaldococcus jannaschii]; 66000 Da (gel filtration) [Saccharolobus solfataricus]; 72000 Da (gel filtration) [Methanocaldococcus jannaschii]
pH optimum: 5.8-7.8 [Saccharolobus solfataricus]
Thermal stability: 70 °C (stable for 6 h) [Methanocaldococcus jannaschii]; 80 °C (half life: 3 h) [Methanocaldococcus jannaschii]; 90 °C (half life: 1 h) [Methanocaldococcus jannaschii]
Cloning: expression in Escherichia coli BL21 [Methanocaldococcus jannaschii]

Saridakis, V.; Christendat, D.; Kimber, M.S.; Dharamsi, A.; Edwards, A.M.; Pai, E.F. Insights into ligand binding and catalysis of a central step in NAD+ synthesis: structures of Methanobacterium thermoautotrophicum NMN adenylyltransferase complexes (2001), J. Biol. Chem., 276, 7225-7232.
Organisms: Methanothermobacter thermautotrophicus
Substrates and products: ATP + nicotinamide ribonucleotide <=> diphosphate + NAD+ (i.e. NMN or nicotinamide mononucleotide); ATP + nicotinate ribonucleotide <=> diphosphate + nicotinic acid-adenine dinucleotide (i.e. nicotinate mononucleotide)
Variants: H19A (loss of activity)
Subunits: hexamer (x-ray crystallography)
Crystal structure: hanging drop vapor diffusion method, in 100 mM HEPES, pH 7.5 at 20°C, crystals of native enzyme were grown in 1.5 M Li2SO4, crystals of H19A enzyme were grown in 1.6 M Li2SO4, space group: P6322
Cloning: expression in Escherichia coli BL21

Saridakis, V.; Pai, E.F. Mutational, structural, and kinetic studies of the ATP-binding site of Methanobacterium thermoautotrophicum nicotinamide mononucleotide adenylyltransferase (2003), J. Biol. Chem., 278, 34356-34363.
Organisms: Methanothermobacter thermautotrophicus
Substrates and products: ATP + nicotinamide ribonucleotide <=> diphosphate + NAD+ (i.e. NMN or nicotinamide mononucleotide)
KM: 0.08 mM for NMN (65°C, pH 7.5, wild-type); 0.08 mM for ATP (65°C, pH 7.5, H19A); 0.09 mM for NMN (65°C, pH 7.5, H19A); 0.11 mM for NMN (65°C, pH 7.5, R136A); 0.13 mM for NMN (65°C, pH 7.5, R11K); 0.14 mM for NMN (65°C, pH 7.5, R136K and R11A); 0.16 mM for ATP (65°C, pH 7.5, wild-type); 0.2 mM for NMN (65°C, pH 7.5, H16A); 0.21 mM for ATP (65°C, pH 7.5, R11K); 0.33 mM for ATP (65°C, pH 7.5, R11A); 0.46 mM for ATP (65°C, pH 7.5, R136K); 1.1 mM for ATP (65°C, pH 7.5, H16A); 1.4 mM for ATP (65°C, pH 7.5, R136A)
kcat: 0.0000333 s-1 for ATP (65°C, pH 7.5, H19A); 0.000117 s-1 for ATP (65°C, pH 7.5, R136A); 0.000133 s-1 for ATP (65°C, pH 7.5, R11A); 0.000167 s-1 for ATP (65°C, pH 7.5, H16A); 0.0008 s-1 for ATP (65°C, pH 7.5, R11K); 0.00222 s-1 for ATP (65°C, pH 7.5, R136K); 0.00278 s-1 for ATP (65°C, pH 7.5, wild-type)
Variants: H16A (slower turnover and higher KM-value for ATP then wild-type); H19A (slower turnover but lower KM-value for ATP then wild-type); R11A (slower turnover and higher KM-value for ATP then wild-type); R11K (slower turnover and higher KM-value for ATP then wild-type); R136A (slower turnover and higher KM-value for ATP then wild-type); R136K (slower turnover and higher KM-value for ATP then wild-type)

Boulton, S.; Kyle, S.; Durkacz, B.W. Low nicotinamide mononucleotide adenylyltransferase activity in a tiazofurin-resistant cell line: effects on NAD metabolism and DNA repair (1997), Br. J. Cancer, 76, 845-851.
Organisms: Mus musculus, Mus musculus L1210
Protein: L1210 [Mus musculus, Mus musculus L1210]
Substrates and products: ATP + nicotinamide ribonucleotide <=> diphosphate + NAD+ (i.e. NMN or nicotinamide mononucleotide) [Mus musculus, Mus musculus L1210]
Source tissue: L-1210 cell [Mus musculus]

Barile, M.; Passarella, S.; Danese, G.; Quagliariello, E. Rat liver mitochondria can synthesize nicotinamide adenine dinucleotide from nicotinamide mononucleotide and ATP via a putative matrix nicotinamide mononucleotide adenylyltransferase (1996), Biochem. Mol. Biol. Int., 38, 297-306.
Organisms: Rattus norvegicus
Substrates and products: ATP + nicotinamide ribonucleotide <=> diphosphate + NAD+ (i.e. NMN or nicotinamide mononucleotide)
Inhibitors (-): ADPribose (1 mM caused 40% inhibition); AMP (1 mM caused 100% inhibition); diphosphate (1 mM caused 90% inhibition)
Localisation: mitochondrion
Source tissue: liver
pH range: 6.5-8.5

Emanuelli, M.; Carnevali, F.; Lorenzi, M.; Raffaelli, N.; Amici, A.; Ruggieri, S.; Magni, G. Identification and characterization of YLR328W, the Saccharomyces cerevisiae structural gene encoding NMN adenylyltransferase. Expression and characterization of the recombinant enzyme (1999), FEBS Lett., 455, 13-17.
Organisms: Saccharomyces cerevisiae
Substrates and products: ATP + nicotinamide ribonucleotide <=> diphosphate + NAD+ (i.e. NMN or nicotinamide mononucleotide)
Metals and ions: divalent cations; Ni2+ (optimal activity at 5 mM)
Inhibitors (-): Hg2+
Specific activity: 74.2 µmol/min/mg (recombinant enzyme YLR328W, purification step: phenyl Superose)
Subunits: tetramer (alpha4, 4 * 48000, SDS-PAGE, recombinant enzyme)
Molecular weight: 48000 Da (alpha4, 4 * 48000, SDS-PAGE, recombinant enzyme); 195000 Da (gel filtration)
Cloning: expression in Escherichia coli BL21
Purification: recombinant enzyme

Magni, G.; Raffaelli, N.; Emanuelli, M.; Amici, A.; Natalini, P.; Ruggieri, S. Nicotinamide-mononucleotide adenylyltransferases from yeast and other microorganisms (1997), Methods Enzymol., 280, 248-255.
Organisms: Saccharolobus solfataricus, Saccharomyces cerevisiae
Substrates and products: ATP + nicotinamide ribonucleotide <=> diphosphate + NAD+ (i.e. NMN or nicotinamide mononucleotide) [Saccharomyces cerevisiae, Saccharolobus solfataricus]; ATP + nicotinate ribonucleotide <=> diphosphate + nicotinic acid-adenine dinucleotide (i.e. nicotinate mononucleotide) [Saccharomyces cerevisiae, Saccharolobus solfataricus]
Metals and ions: Ca2+ [Saccharomyces cerevisiae]; Co2+ [Saccharomyces cerevisiae]
Inhibitors (-): 5,5'-dithiobis(2-nitrobenzoic acid) [Saccharomyces cerevisiae]; p-chloromercuribenzoate [Saccharomyces cerevisiae]
KM: 0.0008 mM for ATP (70°C, pH 7.4) [Saccharolobus solfataricus]; 0.0014 mM for NMN (70°C, pH 7.4) [Saccharolobus solfataricus]; 0.017 mM for nicotinic acid mononucleotide (70°C, pH 7.4) [Saccharolobus solfataricus]; 0.11 mM for ATP [Saccharomyces cerevisiae]; 0.19 mM for NMN [Saccharomyces cerevisiae]; 5 mM for nicotinate ribonucleotide [Saccharomyces cerevisiae]
Specific activity: 1.35 µmol/min/mg [Saccharolobus solfataricus]; 2.8 µmol/min/mg (purification step: Matrix Gel Green A) [Saccharomyces cerevisiae]
Localisation: nucleus (chromatin-associated) [Saccharomyces cerevisiae]
Post-translational modification: glycoprotein (2% carbohydrates) [Saccharomyces cerevisiae]
Subunits: tetramer (alpha4, 4 * 50000, SDS-PAGE, with or without 2-mercaptoethanol) [Saccharomyces cerevisiae]
Molecular weight: 50000 Da (alpha4, 4 * 50000, SDS-PAGE, with or without 2-mercaptoethanol) [Saccharomyces cerevisiae]; 66000 Da (gel filtration) [Saccharolobus solfataricus]; 195000 Da [Saccharomyces cerevisiae]
pH optimum: 7.8-8.4 [Saccharomyces cerevisiae]
pI: 5.4 (FPLC chromatofocusing on a Mono P HR 5/5 column) [Saccharolobus solfataricus]; 6.2 (in the presence of 4 M urea, multiple pIs in its absence at pH 4.2, 4.9 and 6.2) [Saccharomyces cerevisiae]
Storage: -20°C, in 20 mM HEPES buffer, pH 7.5, about 20% loss of activity within 1 month [Saccharomyces cerevisiae]; -20°C, several weeks without loss in activity [Saccharolobus solfataricus]; 4°C, in 20 mM HEPES buffer, pH 7.5, about 30% loss of activity within 2 weeks [Saccharomyces cerevisiae]

Raffaelli, N.; Lorenzi, T.; Emanuelli, M.; Amici, A.; Ruggieri, S.; Magni, G. Nicotinamide-mononucleotide adenylyltransferase from Sulfolobus solfataricus (2001), Methods Enzymol., 331, 281-292.
Organisms: Saccharolobus solfataricus
Substrates and products: ATP + nicotinamide ribonucleotide <=> diphosphate + NAD+ (i.e. NMN or nicotinamide mononucleotide)
Metals and ions: KCl; Mg2+; Na+; NH4+
Activators (+): SO42-
Specific activity: 8.8 µmol/min/mg (purification step: TSK phenyl-5PW)
Subunits: x * 18600, SDS-PAGE
Molecular weight: 18600 Da (x * 18600, SDS-PAGE)
Temperature range: 37-97 °C (activity shows a continuous increase up to 97°C)
Stability: chaotropic anions are strong destabilizers of the enzyme; dithiothreitol has no effect up to 50°C but destabilizes the enzyme at higher temperatures; increasing ionic strenght of NaCl and KCl stabilizes the thermal stability of the enzyme

Raffaelli, N.; Amici, A.; Emanuelli, M.; Ruggieri, S.; Magni, G. Pyridine dinucleotide biosynthesis in archaebacteria: presence of NMN adenylyltransferase in Sulfolobus solfataricus (1994), FEBS Lett., 355, 233-236.
Organisms: Saccharolobus solfataricus
Substrates and products: ATP + nicotinamide ribonucleotide <=> diphosphate + NAD+ (i.e. NMN or nicotinamide mononucleotide); ATP + nicotinate ribonucleotide <=> diphosphate + nicotinic acid-adenine dinucleotide (i.e. nicotinate mononucleotide)
KM: 0.0008 mM for ATP (70°C, pH 7.4); 0.0014 mM for NMN (70°C, pH 7.4); 0.017 mM for nicotinic acid mononucleotide (70°C, pH 7.4)
Specific activity: 1.35 µmol/min/mg
Molecular weight: 66000 Da (gel filtration)
Temperature range: 37-97 °C
pI: 5.4

Raffaelli, N.; Pisani, F.M.; Lorenzi, T.; Emanuelli, M.; Amici, A.; Ruggieri, S.; Magni, G. Characterization of nicotinamide mononucleotide adenylyltransferase from thermophilic archaea (1997), J. Bacteriol., 179, 7718-7723.
Organisms: Methanocaldococcus jannaschii, Saccharolobus solfataricus, Saccharolobus solfataricus P2
Protein: SSO0255 (P57084) [Saccharolobus solfataricus, Saccharolobus solfataricus P2]
Substrates and products: ATP + nicotinamide ribonucleotide <=> diphosphate + NAD+ (i.e. NMN or nicotinamide mononucleotide) [Methanocaldococcus jannaschii, Saccharolobus solfataricus, Saccharolobus solfataricus P2]; ATP + nicotinate ribonucleotide <=> diphosphate + nicotinic acid-adenine dinucleotide (i.e. nicotinate mononucleotide) [Saccharolobus solfataricus, Saccharolobus solfataricus P2]
Subunits: x * 18600, SDS-PAGE [Saccharolobus solfataricus]; x * 21500, SDS-PAGE [Methanocaldococcus jannaschii]
Molecular weight: 18600 Da (x * 18600, SDS-PAGE) [Saccharolobus solfataricus]; 21500 Da (x * 21500, SDS-PAGE) [Methanocaldococcus jannaschii]; 66000 Da [Saccharolobus solfataricus]; 72000 Da (gel filtration) [Methanocaldococcus jannaschii]
pH optimum: 5.8-7.8 [Saccharolobus solfataricus]
Temperature range: 37-97 °C (activity shows a continuous increase up to 97°C) [Saccharolobus solfataricus]
Thermal stability: 70 °C (stable for 6 h) [Methanocaldococcus jannaschii]; 80 °C (half life: 3 h) [Methanocaldococcus jannaschii]; 80 °C (stable at least 2 h) [Saccharolobus solfataricus]; 85 °C (half life: 75 min) [Saccharolobus solfataricus]; 90 °C (half life: 30 min) [Saccharolobus solfataricus]; 90 °C (half life: 1 h) [Methanocaldococcus jannaschii]
Stability: chaotropic anions are strong destabilizers of the enzyme [Saccharolobus solfataricus]; increasing ionic strenght of NaCl and KCl stabilizes the thermal stability of the enzyme [Saccharolobus solfataricus]

Yalowitz, J.A.; Jayaram, H.N. Modulation of cytotoxicity of benzamide riboside by expression of NMN adenylyltransferase (2002), Curr. Med. Chem., 9, 749-758.
Organisms: Homo sapiens, Mammalia, Mus musculus, Saccharomyces cerevisiae
Substrates and products: tiazofurin + ATP -> tiazofurin adenine dinucleotide + diphosphate [Homo sapiens]; tiazofurin + ATP -> tiazofurin adenine dinucleotide + diphosphate (YLR010W) [Saccharomyces cerevisiae]
Metals and ions: Ca2+ [Saccharomyces cerevisiae]; Co2+ [Homo sapiens, Saccharomyces cerevisiae]; Mg2+ [Homo sapiens, Saccharomyces cerevisiae]; Ni2+ [Homo sapiens, Saccharomyces cerevisiae]
KM: 0.055 mM for tiazofurin (YGR010W) [Saccharomyces cerevisiae]; 0.108 mM for ATP (YGR010W) [Saccharomyces cerevisiae]; 0.11 mM for ATP (YLR328W) [Saccharomyces cerevisiae]; 0.153 mM for NMN (YGR010W) [Saccharomyces cerevisiae]; 0.19 mM for NMN (YLR328W) [Saccharomyces cerevisiae]; 1.18 mM for ATP (tiazofurin as second substrate, YGR010W) [Saccharomyces cerevisiae]
Specific activity: 0.112 µmol/min/mg (tiazofurin as substrate, YGR010W) [Saccharomyces cerevisiae]; 13.8 µmol/min/mg (gene product YGR010W) [Saccharomyces cerevisiae]; 74.2 µmol/min/mg [Saccharomyces cerevisiae]
Localisation: nucleus [Mammalia]; nucleus (chromatin-associated) [Homo sapiens, Saccharomyces cerevisiae]
Source tissue: B-16 cell [Mus musculus]; colonic cancer cell line (colon 38) [Mus musculus]; erythrocyte [Homo sapiens]; Friend erythroleukemia cell line [Mus musculus]; L-1210 cell [Mus musculus]; Lewis lung carcinoma cell line [Mus musculus]; M5076 cell [Mus musculus]; P-388 cell (Tiazofurin resistant) [Mus musculus]; placenta [Mammalia, Homo sapiens]; testis [Mammalia]
pH optimum: 7.5-8.5 (YGR010W) [Saccharomyces cerevisiae]; 7.8-8.4 (YLR328W) [Saccharomyces cerevisiae]

Yalowitz, J.A.; Xiao, S.; Biju, M.P.; Antony, A.C.; Cummings, O.W.; Deeg, M.A.; Jayaram, H.N. Characterization of human brain nicotinamide 5'-mononucleotide adenylyltransferase-2 and expression in human pancreas (2004), Biochem. J., 377, 317-326.
Organisms: Homo sapiens
Protein: NMNAT2 (Q9BZQ4)
Substrates and products: ATP + nicotinamide ribonucleotide -> diphosphate + NAD+
KM: 0.03 mM for nicotinamide ribonucleotide (hNMNAT-2); 0.107 mM for ATP (hNMNAT -2)
Specific activity: 13 µmol/min/mg
Source tissue: brain (hNMNAT-2, whole cerebrum, cerebellum, occipital, frontal and temporal lobe cortices, and the putamen. The medulla shows minimal expression, none is detectable in the spinal cord); caudate putamen; cerebellum; frontal lobe (cortex); occipital lobe (cortex); pancreas (hNMNAT-2 is markedly expressed in the islets of Langerhans. However, the pancreatic exocrine cells exhibit weak expression of hNMNAT-2 protein. Sections of pancreas from insulinoma patients show strong expression of hNMNAT-2 protein in the insulin-producing tumour cells, acinar cells exhibit low expression of hNMNAT-2 protein); temporal lobe (cortex)
Variants: H24A (protein expressed from the mutant construct is greatly reduced in activity compared with the wild-type protein); W92G (protein expressed from the mutant construct is greatly reduced in activity compared with the wild-type protein)
pH optimum: 5.6-8.5
pI: 6.59 (theoretical value)
Purification: hNMNAT-2
Names used: hNMNAT-2; nicotinamide 5'-mononucleotide adenylyltransferase; nicotinamide 5'-mononucleotide adenylyltransferase-2

Magni, G.; Amici, A.; Emanuelli, M.; Orsomando, G.; Raffaelli, N.; Ruggieri, S. Structure and function of nicotinamide mononucleotide adenylyltransferase (2004), Curr. Med. Chem., 11, 873-885.
Organisms: Bacillus subtilis, Bos taurus, Haemophilus influenzae, Homo sapiens, Methanocaldococcus jannaschii, Methanothermobacter thermautotrophicus, Saccharolobus solfataricus, Saccharomyces cerevisiae
Protein: isoform yNMNAT-1; isoform yNMNAT-2 [Saccharomyces cerevisiae]
Natural substrates and products: ATP + nicotinamide ribonucleotide -> diphosphate + NAD+ (final step in biosynthesis of NAD+) [Haemophilus influenzae, Bacillus subtilis, Homo sapiens, Saccharomyces cerevisiae, Bos taurus, Methanothermobacter thermautotrophicus, Saccharolobus solfataricus, Methanocaldococcus jannaschii]
Substrates and products: ATP + nicotinamide ribonucleotide -> diphosphate + NAD+ [Haemophilus influenzae, Bacillus subtilis, Homo sapiens, Bos taurus, Methanothermobacter thermautotrophicus, Saccharolobus solfataricus, Methanocaldococcus jannaschii]; ATP + nicotinamide ribonucleotide -> diphosphate + NAD+ (isoform yNMNAT-1) [Saccharomyces cerevisiae]; ATP + nicotinamide ribonucleotide -> diphosphate + NAD+ (isoform yNMNAT-2) [Saccharomyces cerevisiae]; CTP + nicotinamide ribonucleotide -> diphosphate + nicotinamide cytosine dinucleotide (isoform yNMNAT-2) [Saccharomyces cerevisiae]; dATP + nicotinamide ribonucleotide -> diphosphate + ? (isoform yNMNAT-1) [Saccharomyces cerevisiae]; dATP + nicotinamide ribonucleotide -> diphosphate + nicotinamide deoxyadenosine dinucleotide (isoform yNMNAT-2) [Saccharomyces cerevisiae]; GTP + nicotinamide ribonucleotide -> diphosphate + nicotinamide guanine dinucleotide (isoform yNMNAT-2) [Saccharomyces cerevisiae]; ITP + nicotinamide ribonucleotide -> diphosphate + nicotinamide hypoxanthine dinucleotide (isoform yNMNAT-2) [Saccharomyces cerevisiae]
Metals and ions: Co2+ (metal ion required. Order of decreasing effectiveness: Co2+, Ni2+, Mg2+, Zn2+, Mn2+, isoform yNMNAT-2) [Saccharomyces cerevisiae]; Co2+ (metal ion required. Order of decreasing effectiveness: Ni2+, Zn2+, Co2+, Mg2+, Mn2+, isoform yNMNAT-1) [Saccharomyces cerevisiae]; Mg2+ (metal ion required. Order of decreasing effectiveness: Co2+, Ni2+, Mg2+, Zn2+, Mn2+, isoform yNMNAT-2) [Saccharomyces cerevisiae]; Mg2+ (metal ion required. Order of decreasing effectiveness: Ni2+, Zn2+, Co2+, Mg2+, Mn2+, isoform yNMNAT-1) [Saccharomyces cerevisiae]; Mn2+ (metal ion required. Order of decreasing effectiveness: Co2+, Ni2+, Mg2+, Zn2+, Mn2+, isoform yNMNAT-2) [Saccharomyces cerevisiae]; Mn2+ (metal ion required. Order of decreasing effectiveness: Ni2+, Zn2+, Co2+, Mg2+, Mn2+, isoform yNMNAT-1) [Saccharomyces cerevisiae]; Ni2+ (metal ion required. Order of decreasing effectiveness: Co2+, Ni2+, Mg2+, Zn2+, Mn2+, isoform yNMNAT-2) [Saccharomyces cerevisiae]; Ni2+ (metal ion required. Order of decreasing effectiveness: Ni2+, Zn2+, Co2+, Mg2+, Mn2+, isoform yNMNAT-1) [Saccharomyces cerevisiae]; Zn2+ (metal ion required. Order of decreasing effectiveness: Co2+, Ni2+, Mg2+, Zn2+, Mn2+, isoform yNMNAT-2) [Saccharomyces cerevisiae]; Zn2+ (metal ion required. Order of decreasing effectiveness: Ni2+, Zn2+, Co2+, Mg2+, Mn2+, isoform yNMNAT-1) [Saccharomyces cerevisiae]
Activators (+): SO42- has no effect [Methanocaldococcus jannaschii]; SO42- (0.1 M, 20fold activation) [Saccharolobus solfataricus]
Inhibitors (-): ADP-ribose [Homo sapiens]
KM: 0.023 mM for NAD+ (isoform yNMNAT-2) [Saccharomyces cerevisiae]; 0.073 mM for NAD+ (isoform yNMNAT-1) [Saccharomyces cerevisiae]; 0.083 mM for diphosphate (isoform yNMNAT-1) [Saccharomyces cerevisiae]; 0.11 mM for nicotinamide ribonucleotide (isoform yNMNAT-1) [Saccharomyces cerevisiae]; 0.13 mM for nicotinamide ribonucleotide (isoform yNMNAT-2) [Saccharomyces cerevisiae]; 0.19 mM for ATP (isoform yNMNAT-1) [Saccharomyces cerevisiae]; 1.4 mM for ATP (isoform yNMNAT-2) [Saccharomyces cerevisiae]; 5 mM for diphosphate (isoform yNMNAT-2) [Saccharomyces cerevisiae]
Localisation: nucleus [Homo sapiens]
Source tissue: corpus luteum (activity is high during mid luteal phase, when corpora lutea are mature with respect to structure and function, while it dramatically decreases following PGF2alpha analog injection) [Bos taurus]; placenta [Homo sapiens]; testis [Bos taurus]
Subunits: x * 18600, SDS-PAGE [Saccharolobus solfataricus]; x * 19600, SDS-PAGE [Methanocaldococcus jannaschii]; hexamer [Methanothermobacter thermautotrophicus, Methanocaldococcus jannaschii]; tetramer [Haemophilus influenzae]; tetramer (4 * 46000, isoform yNMNAT-2, SDS-PAGE) [Saccharomyces cerevisiae]; tetramer (4 * 48000, isoform yNMNAT-1, SDS-PAGE) [Saccharomyces cerevisiae]
Molecular weight: 18600 Da (x * 18600, SDS-PAGE) [Saccharolobus solfataricus]; 19600 Da (x * 19600, SDS-PAGE) [Methanocaldococcus jannaschii]; 46000 Da (4 * 46000, isoform yNMNAT-2, SDS-PAGE) [Saccharomyces cerevisiae]; 48000 Da (4 * 48000, isoform yNMNAT-1, SDS-PAGE) [Saccharomyces cerevisiae]; 66000 Da [Saccharolobus solfataricus]; 72000 Da [Methanocaldococcus jannaschii]
pH optimum: 5.8-7.8 [Saccharolobus solfataricus]; 6.5-8 (isoform yNMNAT-2) [Saccharomyces cerevisiae]; 7-8.5 (isoform yNMNAT-1) [Saccharomyces cerevisiae]
Temperature optimum: 90 °C (above) [Methanocaldococcus jannaschii]; 97 °C (above) [Saccharolobus solfataricus]
pI: 4.2 (4.2, 4.9 and 6.2, isoform yNMNAT-1) [Saccharomyces cerevisiae]; 5.6 (predicted, isoform yNMNAT-2) [Saccharomyces cerevisiae]
Thermal stability: 90 °C (half-life is 30 min) [Saccharolobus solfataricus]; 90 °C (half-life is 1 h) [Methanocaldococcus jannaschii]
Names used: hNMNAT-1 [Homo sapiens]; nicotinamide mononucleotide adenylyltransferase [Haemophilus influenzae, Bacillus subtilis, Homo sapiens, Saccharomyces cerevisiae, Bos taurus, Methanothermobacter thermautotrophicus, Saccharolobus solfataricus, Methanocaldococcus jannaschii]; NMNAT [Haemophilus influenzae, Bacillus subtilis, Saccharomyces cerevisiae, Bos taurus, Methanothermobacter thermautotrophicus, Saccharolobus solfataricus, Methanocaldococcus jannaschii]; yNMNAT-1 [Saccharomyces cerevisiae]; yNMNAT-2 [Saccharomyces cerevisiae]

Berger, F.; Lau, C.; Dahlmann, M.; Ziegler, M. Subcellular compartmentation and differential catalytic properties of the three human nicotinamide mononucleotide adenylyltransferase isoforms (2005), J. Biol. Chem., 280, 36334-36341.
Organisms: Homo sapiens
Protein: NMNAT3 (Q96T66), NMNAT2 (Q9BZQ4), NMNAT1 (Q9HAN9) (NMNAT3 (Q96T66): isoform NMNAT3; NMNAT2 (Q9BZQ4): isoform NMNAT2; NMNAT1 (Q9HAN9): isoform NMNAT1)
Natural substrates and products: ATP + nicotinamide ribonucleotide -> diphosphate + NAD+ (central enzyme of NAD biosynthetic pathway)
Substrates and products: ATP + nicotinamide ribonucleotide <=> diphosphate + NAD+ (NMNAT1); ATP + nicotinamide ribonucleotide <=> diphosphate + NAD+ (NMNAT2); ATP + nicotinamide ribonucleotide <=> diphosphate + NAD+ (NMNAT3); GTP + nicotinamide ribonucleotide <=> diphosphate + NGD+ (19% of the activity with GTP, reverse reaction with 57% of the activity with NAD+, NMNA3); GTP + nicotinamide ribonucleotide <=> diphosphate + NGD+ (3% of the activity with GTP, reverse reaction with 5% of the activity with NAD+, NMNAT2); GTP + nicotinamide ribonucleotide <=> diphosphate + NGD+ (7% of the activity with GTP, reverse reaction with 26% of the activity with NAD+, NMNAT1); ITP + nicotinamide ribonucleotide -> diphosphate + nicotinamide hypoxanthine dinucleotide (27% of the activity with ATP, NMNAT3); ITP + nicotinamide ribonucleotide -> diphosphate + nicotinamide hypoxanthine dinucleotide (5% of the activity with ATP, NMNAT2); ITP + nicotinamide ribonucleotide -> diphosphate + nicotinamide hypoxanthine dinucleotide (6% of the activity with ATP, NMNAT1); NADH + diphosphate -> ? (53% of the activity with NAD+, NMNAT1); NADH + diphosphate -> ? (98% of the activity with NAD+, NMNAT2); NADH + diphosphate -> ? (99% of the activity with NAD+, NMNAT3); nicotinamide hypoxanthine dinucleotide + diphosphate -> ? (98% of the activity with NAD+, NMNAT3); nicotinamide hypoxanthine dinucleotide + diphosphate -> ITP + nicotinamide ribonucleotide (37% of the activity with NAD+, NMNAT2); nicotinamide hypoxanthine dinucleotide + diphosphate -> ITP + nicotinamide ribonucleotide (55% of the activity with NAD+, NMNAT1); nicotinic acid adenine dinucleotide phosphate + diphosphate -> ? (93% of the activity with NAD+, NMNAT1); nicotinic acid adenine dinucleotide phosphate + diphosphate -> ? (98% of the activity with NAD+, NMNAT2); nicotinic acid adenine dinucleotide phosphate + diphosphate -> ? (as active as with NAD+, NMNAT3)
Activators (+): epigallocatechin gallate (0.05 mM, 1.4fold activation, NMNAT3); epigallocatechin gallate (0.05 mM, 10% activation, NMNAT1); epigallocatechin gallate (0.05 mM, 2.28fold activation, NMNAT2)
Inhibitors (-): ADP (NMNAT1; NMNAT2); AMP (NMNAT2); gallotannin (IC50: 0.002 mM, NMNAT3; IC50: 0.01 mM; IC50: 0.055 mM, NMNAT2); NADP+ (NMNAT1; NMNAT2)
IC50: 0.002 mM for gallotannin (IC50: 0.002 mM, NMNAT3); 0.01 mM for gallotannin (IC50: 0.01 mM); 0.055 mM for gallotannin (IC50: 0.055 mM, NMNAT2)
KM: 0.029 mM for ATP (NMNAT3); 0.032 mM for nicotinamide ribonucleotide (NMNAT2); 0.034 mM for nicotinamide ribonucleotide (NMNAT1); 0.04 mM for ATP (NMNAT1); 0.059 mM for NAD+ (NMNAT1); 0.07 mM for NAD+ (NMNAT2); 0.13 mM for NAD+ (NMNAT3); 0.204 mM for ATP (NMNAT2); 0.209 mM for nicotinamide ribonucleotide (NMNAT3); 0.39 mM for diphosphate (NMNAT3); 0.937 mM for diphosphate (NMNAT1); 1.119 mM for diphosphate (NMNAT2)
Localisation: Golgi apparatus (NMNAT2 is assocaiated with); mitochondrion (NMNAT3); nucleus (NMNAT1 is exclusively located in)
Source tissue: brain (NMNAT2); heart (NMNAT1); kidney (NMNAT1); lung (NMNAT3); skeletal muscle (NMNAT1); spleen (NMNAT3)
Storage: -80°C, NMNAT2 is stable; 4°C, NMNAT1 is stable; 4°C, stable
Cloning: NMNAT1; NMNAT2
Purification: NMNAT1; NMNAT2
Names used: nicotinamide mononucleotide adenylyltransferase; NMNAT1; NMNAT2; NMNAT3

Sorci, L.; Cimadamore, F.; Scotti, S.; Petrelli, R.; Cappellacci, L.; Franchetti, P.; Orsomando, G.; Magni, G. Initial-rate kinetics of human NMN-adenylyltransferases: substrate and metal ion specificity, inhibition by products and multisubstrate analogues, and isozyme contributions to NAD+ biosynthesis (2007), Biochemistry, 46, 4912-4922.
Organisms: Homo sapiens
Protein: NMNAT3 (Q96T66), NMNAT2 (Q9BZQ4), NMNAT1 (Q9HAN9) (NMNAT3 (Q96T66): isozyme NMNAT3; isozyme NMNAT3; NMNAT2 (Q9BZQ4): isozyme NMNAT2; isozyme NMNAT2; NMNAT1 (Q9HAN9): isozyme NMNAT1; isozyme NMNAT1)
Natural substrates and products: ATP + NMN -> diphosphate + NAD+; GTP + nicotinamide ribonucleotide -> nicotineamide guanine dinucleotide + diphosphate (only isoenzyme NMNAT3); ITP + nicotinamide ribonucleotide -> nicotinamide hypoxanthine dinucleotide + diphosphate (only isoenzyme NMNAT3); NMN + ATP -> NAD+ + diphosphate; tiazofurin monophosphate + ATP -> tiazofurin adenine dinucleotide + diphosphate
Substrates and products: ATP + nicotinate D-ribonucleotide -> diphosphate + nicotinate adenine dinucleotide (product: i.e. nicotinic acid adenine dinucleotide); ATP + NMN -> diphosphate + NAD+ (ATP binds before NMN with nuclear isozyme NMNAT1 and Golgi apparatus NMNAT2, but the opposite order is observed with the mitochondrial isozyme NMNAT3); ATP + NMNH -> diphosphate + NADH; ATP + tiazofurin 5'-monophosphate -> ? (i.e. TrMP, substrate od isozymes NMNAT1 and NMNAT3, but not of isozyme NMNAT2); ATP + tiazofurin monophosphate -> ? (i.e. TrMP, substrate od isozymes NMNAT1 and NMNAT3, but not of isozyme NMNAT2); GTP + NMN -> diphosphate + NGD+ (substrates of isozyme NMNAT3; product: i.e. nicotinamide guanosine dinucleotide); ITP + NMN -> diphosphate + inosine nicotinamide dinucleotide (substrates of isozyme NMNAT3; product: i.e. nicotinamide hypoxanthine dinucleotide); nicotinic acid mononucleotide + ATP -> nicotinic acid adenine dinucleotide + diphosphate
Metals and ions: Mg2+ (most effective ion with NMNAT2 and NMNAT3); Mg2+ (most effective ion with isozymes NMNAT2 and NMNAT3); NMNAT activity requires the presence of divalent cations.; Zn2+ (most effective ion with NMNAT1); Zn2+ (most effective ion with isozyme NMNAT1)
Inhibitors (-): diphosphate (product inhibition, noncompetitive for isozyme NMNAT1, and mixed-type for isozymes NMNAT2 and NMNAT3, both versus ATP and NMN; product inhibition, noncompetitive for isozyme NMNAT1, and mixed-type for isozymes NMNAT2 and NMNAT3, both versus ATP and NMN; product inhibition, noncompetitive for isozyme NMNAT1, and mixed-type for isozymes NMNAT2 and NMNAT3, both versus ATP and NMN); gallotannin (polyphenolic plant metabolite that inhibits all three human NMNATs; polyphenolic plant metabolite that inhibits all three human NMNATs; polyphenolic plant metabolite that inhibits all three human NMNATs); NaAD+ (i.e. nicotinic acid adenine dinucleotide, product inhibition, competitive for isozyme NMNAT3, and mixed-type for isozymes NMNAT1 and NMNAT2 NMN, and vice versa against ATP; i.e. nicotinic acid adenine dinucleotide, product inhibition, competitive for isozyme NMNAT3, and mixed-type for isozymes NMNAT1 and NMNAT2 NMN, and vice versa against ATP; i.e. nicotinic acid adenine dinucleotide, product inhibition, competitive for isozyme NMNAT3, and mixed-type for isozymes NMNAT1 and NMNAT2 NMN, and vice versa against ATP); NAD+ (product inhibition, competitive for isozyme NMNAT3, and mixed-type for isozymes NMNAT1 and NMNAT2 NMN, and vice versa against ATP; product inhibition, competitive for isozyme NMNAT3, and mixed-type for isozymes NMNAT1 and NMNAT2 NMN, and vice versa against ATP; product inhibition, competitive for isozyme NMNAT3, and mixed-type for isozymes NMNAT1 and NMNAT2 NMN, and vice versa against ATP); P1-(adenosine-5')-P3-(nicotinamide-riboside-5')-triphosphate; P1-(adenosine-5')-P4-(nicotinamide-riboside-5')-tetraphosphate; P1-(adenosine-5')-P4-(nicotinic-acid-riboside-5')-tetraphosphate; P1-(nicotinamide-riboside-5')-P3-(adenosine-5')-triphosphate (i.e. Np3AD; i.e. Np3AD; i.e. Np3AD); P1-(nicotinamide-riboside-5')-P4-(adenosine-5')-tetraphosphate (i.e. Np4AD; i.e. Np4AD; i.e. Np4AD); P1-(nicotinate-riboside-5')-P4-(adenosine-5')-tetraphosphate (i.e. Nap4AD; i.e. Nap4AD; i.e. Nap4AD)
Ki: 0.0217 mM for P1-(adenosine-5')-P4-(nicotinic-acid-riboside-5')-tetraphosphate (substrate: NMN, isoenzyme: NMNAT3); 0.0217 mM for P1-(nicotinate-riboside-5')-P4-(adenosine-5')-tetraphosphate (pH 7.5, 37°C, isozyme NMNAT3, versus substrate NaMN); 0.023 mM for NaAD+ (product inhibition of NMNAT2, substrate ATP); 0.0242 mM for P1-(adenosine-5')-P4-(nicotinamide-riboside-5')-tetraphosphate (substrate: ATP, isoenzyme: NMNAT2); 0.0242 mM for P1-(nicotinamide-riboside-5')-P4-(adenosine-5')-tetraphosphate (pH 7.5, 37°C, isozyme NMNAT2, versus substrate ATP); 0.0258 mM for P1-(adenosine-5')-P4-(nicotinamide-riboside-5')-tetraphosphate (substrate: NMN, isoenzyme: NMNAT2); 0.0258 mM for P1-(nicotinamide-riboside-5')-P4-(adenosine-5')-tetraphosphate (pH 7.5, 37°C, isozyme NMNAT2, versus substrate NMN); 0.0298 mM for P1-(adenosine-5')-P4-(nicotinamide-riboside-5')-tetraphosphate (substrate: ATP, isoenzyme: NMNAT3); 0.0298 mM for P1-(nicotinamide-riboside-5')-P4-(adenosine-5')-tetraphosphate (pH 7.5, 37°C, isozyme NMNAT3, versus substrate ATP); 0.0311 mM for P1-(adenosine-5')-P4-(nicotinamide-riboside-5')-tetraphosphate (substrate: NMN, isoenzyme: NMNAT1); 0.0311 mM for P1-(nicotinamide-riboside-5')-P4-(adenosine-5')-tetraphosphate (pH 7.5, 37°C, isozyme NMNAT1, versus substrate NMN); 0.0315 mM for P1-(adenosine-5')-P3-(nicotinamide-riboside-5')-triphosphate (substrate: NMN, isoenzyme: NMNAT2); 0.0315 mM for P1-(nicotinamide-riboside-5')-P3-(adenosine-5')-triphosphate (pH 7.5, 37°C, isozyme NMNAT2, versus substrate NMN); 0.0328 mM for P1-(adenosine-5')-P3-(nicotinic-acid-riboside-5')-triphosphate (substrate: ATP, isoenzyme: NMNAT3); 0.0328 mM for P1-(nicotinate-riboside-5')-P4-(adenosine-5')-tetraphosphate (pH 7.5, 37°C, isozyme NMNAT3, versus substrate ATP); 0.0359 mM for P1-(adenosine-5')-P3-(nicotinamide-riboside-5')-triphosphate (substrate: ATP, isoenzyme: NMNAT2); 0.0359 mM for P1-(nicotinamide-riboside-5')-P3-(adenosine-5')-triphosphate (pH 7.5, 37°C, isozyme NMNAT2, versus substrate ATP); 0.0369 mM for P1-(adenosine-5')-P4-(nicotinic-acid-riboside-5')-tetraphosphate (substrate: NMN, isoenzyme: NMNAT1); 0.0369 mM for P1-(nicotinate-riboside-5')-P4-(adenosine-5')-tetraphosphate (pH 7.5, 37°C, isozyme NMNAT1, versus substrate NaMN); 0.0406 mM for P1-(adenosine-5')-P3-(nicotinamide-riboside-5')-triphosphate (substrate: ATP, isoenzyme: NMNAT3); 0.0406 mM for P1-(nicotinamide-riboside-5')-P3-(adenosine-5')-triphosphate (pH 7.5, 37°C, isozyme NMNAT3, versus substrate ATP); 0.041 mM for NaAD+ (product inhibition of NMNAT2, substrate NMN); 0.0431 mM for P1-(adenosine-5')-P4-(nicotinic-acid-riboside-5')-tetraphosphate (substrate: ATP, isoenzyme: NMNAT3); 0.0431 mM for P1-(nicotinate-riboside-5')-P4-(adenosine-5')-tetraphosphate (pH 7.5, 37°C, isozyme NMNAT3, versus substrate ATP); 0.0492 mM for P1-(adenosine-5')-P4-(nicotinamide-riboside-5')-tetraphosphate (substrate: ATP, isoenzyme: NMNAT1); 0.0492 mM for P1-(nicotinamide-riboside-5')-P4-(adenosine-5')-tetraphosphate (pH 7.5, 37°C, isozyme NMNAT1, versus substrate ATP); 0.0563 mM for P1-(adenosine-5')-P3-(nicotinamide-riboside-5')-triphosphate (substrate: ATP, isoenzyme: NMNAT1); 0.0563 mM for P1-(nicotinamide-riboside-5')-P3-(adenosine-5')-triphosphate (pH 7.5, 37°C, isozyme NMNAT1, versus substrate ATP); 0.0591 mM for P1-(adenosine-5')-P3-(nicotinic-acid-riboside-5')-triphosphate (substrate: ATP, isoenzyme: NMNAT1); 0.0591 mM for P1-(nicotinate-riboside-5')-P4-(adenosine-5')-tetraphosphate (pH 7.5, 37°C, isozyme NMNAT1, versus substrate ATP); 0.0668 mM for P1-(adenosine-5')-P3-(nicotinamide-riboside-5')-triphosphate (substrate: NMN, isoenzyme: NMNAT3); 0.0668 mM for P1-(nicotinamide-riboside-5')-P3-(adenosine-5')-triphosphate (pH 7.5, 37°C, isozyme NMNAT3, versus substrate NMN); 0.067 mM for NAD+ (product inhibition of NMNAT2, substrate NMN); 0.0679 mM for P1-(adenosine-5')-P3-(nicotinic-acid-riboside-5')-triphosphate (substrate: NMN, isoenzyme: NMNAT1); 0.0679 mM for P1-(nicotinate-riboside-5')-P4-(adenosine-5')-tetraphosphate (pH 7.5, 37°C, isozyme NMNAT1, versus substrate NMN)